MNXR136873: acyl coa transferase (c6:2(c2,c4))

Reaction: diphosphate + trans,trans-hex-2,4-enoyl-coa + AMP = ATP + CoA + (E,E)-sorbate
Not balanced or not checked.

The same reaction in each source database:
- ModelSEED rxn12292 (acyl coa transferase (c6:2(c2,c4)); C6:2(c2,c4)-COATRANSFERASE-RXN): ATP + CoA + sorbate = PPi + AMP + trans,trans-hex-2,4-enoyl-coa
